# DDT
KEGG compound C04623
Also called: 1,1,1-Trichloro-2,2-bis(4-chlorophenyl)ethane; 1,1,1-Trichloro-2,2-bis-(4'-chlorophenyl)ethane; Clofenotane; Dichlorodiphenyltrichloroethane

Properties
- Formula: C14H9Cl5
- Exact mass: 351.9147
- Mol weight: 354.48

Reactions
- DDT <=> 1,1-Dichloro-2,2-bis(4-chlorophenyl)ethylene + Hydrochloric acid (R04522, EC 4.5.1.1)
- DDT + Reduced acceptor + Oxygen <=> cis-2,3-Dihydrodiol 1,1,1-trichloro-2,2-bis(4'-chlorophenyl)ethane + Acceptor (R05260)
- DDT <=> TDE + Cl- (R05476)
- DDT + Oxygen <=> cis-2,3-Dihydrodiol 1,1,1-trichloro-2,2-bis(4'-chlorophenyl)ethane (R05492, EC 1.14.99.-)

Pathways
- Dioxin degradation (map00621)
- Microbial metabolism in diverse environments (map01120)
- Chemical carcinogenesis - receptor activation (map05207)
- Chemical carcinogenesis - reactive oxygen species (map05208)

Networks
- Antioxidant system (cancer) (nt06253)

Classification
- Endocrine disrupting compounds > Pesticides and herbicides > Organochlorine pesticides
- Pesticides > Pesticides > Insecticides > Organochlorine insecticides

Comment
- Same as: D07367

Cross-references
- CAS: 50-29-3
- PubChem: 7213
- ChEBI: 16130
- PDB-CCD: 6WT[PDBj]
- J-GLOBAL: J2.295K
